Reaction: tricosanoyl-CoA (MNXM1104122) + diphosphate (MNXM11) + AMP (MNXM728294) = ATP (MNXM3) + CoA (MNXM727276) + tricosanoate (MNXM87883)
Mass and charge balanced.

The same reaction in each source database:
- BiGG: AMP C10H12N5O7P + Diphosphate + Tricosanoyl Coenzyme A = ATP C10H12N5O13P3 + Coenzyme A + Tricosanoic Acid
- BiGG: AMP C10H12N5O7P + Diphosphate + Tricosanoyl Coenzyme A = Coenzyme A + ATP C10H12N5O13P3 + Tricosanoic Acid
- VMH: ATP + Coenzyme A + Tricosanoic acid => AMP + Diphosphate + Tricosanoyl Coenzyme A

Names: Long-Chain-Fatty-Acid Coenzyme A Ligase

Source identifiers: BiGG HMR_0327, BiGG HMR_2976, VMH HMR_0327, VMH HMR_2976
MetaNetX MNXR158315
